Organism: Mycobacterium tuberculosis H37Rv
Source: Abasy Atlas

Repressed targets (3):
- fdxC, ferredoxin FdxC: weak evidence
- desA2, acyl-ACP desaturase DesA: weak evidence
- desA1, acyl-ACP desaturase DesA: weak evidence

Targets with no stated sign (5):
- mazE1, antitoxin MazE1: weak evidence
- Rv0010c, membrane protein: weak evidence
- mazF1, toxin MazF1: weak evidence
- tgs1, diacyglycerol O-acyltransferase: weak evidence
- Rv3131, NAD(P)H nitroreductase: weak evidence

Regulon: Rv0472c regulon
Regulator gene: HTH-type transcriptional regulator
